iZ_1308: Lipopolysaccharide Biosynthesis Recycling
Organism: Escherichia coli O157:H7 str. EDL933
2 reactions and 6 genes.

reaction | equation | compartment | EC | gene rule | PMID
ENLIPIDAt1ex: Phosphoethanolamine lipid IVa transport via vector periplasm to extracellular | Periplasmic lipid A binding protein + 1' Phosphoethanolamin lipidIVa => 1' Phosphoethanolamin lipidIVa | periplasm | - | (yhbG and yjgP and yjgQ) or (yhbG and yjgP and yjgQ and yrbK) | -
ENLIPIDAt2ex: Phosphoethanolamine lipid IVa transport via vector periplasm to extracellular | 1' Phosphoethanolamin lipidIVa [periplasm] => Periplasmic lipid A binding protein [periplasm] + 1' Phosphoethanolamin lipidIVa [extracellular space] | several | - | imp and rlpB | -

Genes: yhbG, yjgP, yjgQ, yrbK, imp, rlpB